2-Oxo-glutaric acid + N2-Succinyl-L-ornithine = L-Glutamic acid + N2-Succinyl-L-glutamate 5-semialdehyde ( Arginine and Proline metabolism )

Organism: Homo sapiens
Source: INOH (Pathway Commons 12) MI0034925

Steps:

1. Transference
Reaction: 2-Oxo-glutaric acid + N2-Succinyl-L-ornithine <=> N2-Succinyl-L-glutamate 5-semialdehyde + L-Glutamic acid
Compartment: cell
Enzyme or catalyst: OAT
Where:
  N2-Succinyl-L-glutamate 5-semialdehyde = N-succinyl-L-glutamic 5-semialdehyde

Participating genes (1): OAT